MSN: innate immunity interactions
Curated in InnateDB. Organism: Homo sapiens.

Complex of 3 interactors (physical association). coimmunoprecipitation, endothelial cell, umbilical vein endothelial cell line, PMID 12082081
Complex of 3 interactors (physical association). coimmunoprecipitation, lymphocyte, chronic myeloid leukemia cell line, PMID 11784723
Complex of 3 interactors (physical association). pull down, myeloblast, promyelocytic leukemia cell line, PMID 12387735
ICAM3 physically interacts with MSN (physical interaction). pull down, PMID 11784723; pull down, PMID 9298994; pull down, PMID 10733515
IL2 interacts with MSN (physical association; IL2 dna). pull down, T cell, T-lymphocyte cell line, PMID 11207255
IL7R interacts with MSN (physical association). anti bait coimmunoprecipitation, CD4-positive helper T cell, PMID 20167604
ISG15 physically interacts with MSN (physical interaction). coimmunoprecipitation, epithelial cell, cervical cancer cell line, PMID 16009940
MSN interacts with ELAVL1 (physical association; MSN rna). anti bait coimmunoprecipitation, epithelial cell, cervical cancer cell line, PMID 19322201
MSN interacts with Tsc1 (physical association). two hybrid, PMID 10806479
MSN physically interacts with Sell (physical interaction). solid phase assay, PMID 11706008
SELPLG interacts with MSN (physical association). pull down, myeloblast, promyelocytic leukemia cell line, PMID 10733515
SELPLG physically interacts with MSN (physical interaction). pull down, PMID 12115638; pull down, PMID 10733515
Ubiquitination reaction involving MSN and UBB (ubiquitination reaction). ubiquitinase assay, T cell, T-lymphocyte cell line, PMID 24816145